2,4-diacetylphloroglucinol (cpd31771) in ModelSEED biochemistry

formula C10H10O5, charge 0, mass 210.186; SMILES CC(=O)c1c(O)cc(O)c(C(C)=O)c1O; InChIKey PIFFQYJYNWXNGE-UHFFFAOYSA-N

Synonyms: 2,4-diacetyl-3,5-dihydroxyphenolate

MetaCyc CPD-18045; ChEBI 140662

Formed in:
- 2 2',4',6'-trihydroxyacetophenone <=> Phloroglucinol + 2,4-diacetylphloroglucinol (rxn47989, EC 2.3.1.272)
Consumed in:
- H2O + 2,4-diacetylphloroglucinol => Acetate + H+ + 2',4',6'-trihydroxyacetophenone (rxn42251, EC 3.7.1.n)